Novel KP/KISS1R signaling pathways in breast cancer cells lacking the estrogen receptor, ERA
Kisspeptin/KISS1R System in Breast Cancer. Donna Cvetković, et al. J Cancer. 2013;4(8):653-661. PMC3805993, F2

Novel KP/KISS1R signaling pathways in breast cancer cells lacking the estrogen receptor, ERα. ERα has been found to negatively regulates KISS1R expression. KISS1R activation in these cells leads to epidermal growth factor (EGFR) transactivation via β-arrestin 2- and IQGAP1-mediated pathways. KISS1R activation can induce epithelial-mesenchymal transition (EMT), resulting in a decrease in E-cadherin expression and acquisition of a mesenchymal phenotype, characterized by actin cytoskeleton re-organization and stress fiber formation. Expression of mesenchymal markers (Snail/slug, N-cadherin, Vimentin) also increases. KP/KISS1R pathway can also activate RhoA. Blue solid lines represent KISS1R interacting proteins; black dashed lines represent EGFR interacting proteins.

Text mining of the figure suggests these Homo sapiens genes: EGFR, IQGAP1, CDH2, RHOA, MMP9
